transcription factor EC
KEGG ortholog K15591
Symbol: TFEC

Functional classification
- KEGG Orthology (KO) > Brite Hierarchies > Protein families: genetic information processing > Transcription factors
- Transcription factors > Eukaryotic type > Basic helix-loop-helix/leucine zipper (bHLH-ZIP) > Ubiquitous bHLH-ZIP factors

Genes in model organisms
- Homo sapiens (human): TFEC
- Mus musculus (house mouse): Tfec
- Rattus norvegicus (rat): Tfec
- Danio rerio (zebrafish): tfec

References
- Yasumoto K and Shibahara S. Molecular cloning of cDNA encoding a human TFEC isoform, a newly identified transcriptional regulator. Biochim Biophys Acta 1353:23-31 (1997) PMID:9256061
- Rehli M et al. TFEC is a macrophage-restricted member of the microphthalmia-TFE subfamily of basic helix-loop-helix leucine zipper transcription factors. J Immunol 162:1559-65 (1999) PMID:9973413
